MNXR192534: reaction in the MetaNetX namespace

Reaction: L-dehydroascorbate (MNXM1108063) [side 1] = L-dehydroascorbate (MNXM1108063) [side 2]
Mass and charge balanced. Transport between compartments.

The same reaction in each source database:
- Rhea 60380: L-dehydroascorbate(out) = L-dehydroascorbate(in)
